Regulon: MOCO_RNA_motif regulon
Species: Clostridium sp. OhILAs
Database: RegPrecise 3
Biological process: Molybdopterin biosynthesis; Molybdenum homeostasis
Effector: Molybdenum
Regulator family: RF01055
Regulog: MOCO_RNA_motif - Clostridiaceae
Regulator type: RNA regulatory element
Size: 1 genes in 1 operons
Method: comparative genomics reconstruction; positions are relative to the first gene's start codon

Regulated operons:
Operon tupA
  Element: TAACTAAATATCTCC... at -252 (score 74.5)
  tupA (Clos_2434): ABC-type tungstate transport system, periplasmic binding protein
